palmitate biosynthesis I (animals and fungi)

31 reactions in ModelSEED biochemistry, ordered through shared intermediates.

1. (3R)-3-Hydroxybutanoyl-[acyl-carrier-protein] hydro-lyase (rxn05330): D-3-Hydroxyhexanoyl-[acp] <=> H2O + (2E)-Hexenoyl-[acp]. EC 2.3.1.85, 2.3.1.86, 4.2.1.58, 4.2.1.59
2. (3R)-3-Hydroxybutanoyl-[acyl-carrier-protein] hydro-lyase (rxn05331): D-3-Hydroxydodecanoyl-[acp] <=> H2O + (2E)-Dodecenoyl-[acp]. EC 2.3.1.85, 2.3.1.86, 4.2.1.58, 4.2.1.59, 4.2.1.60, 4.2.1.61
3. (3R)-3-Hydroxypalmitoyl-[acyl-carrier-protein] hydro-lyase (rxn05335): HMA <=> H2O + (2E)-Tetradecenoyl-[acp]. EC 2.3.1.85, 2.3.1.86, 4.2.1.59, 4.2.1.61
4. (3R)-3-Hydroxyhexanoyl-[acyl-carrier-protein]:NADP+ oxidoreductase (rxn05337): NADP + D-3-Hydroxyhexanoyl-[acp] <=> NADPH + 3-Oxohexanoyl-[acp]. EC 1.1.1.100, 2.3.1.85, 2.3.1.86
5. (3R)-3-Hydroxydecanoyl-[acyl-carrier-protein]:NADP+ oxidoreductase (rxn05338): NADP + (R)-3-Hydroxydecanoyl-[acyl-carrier protein] <=> NADPH + H+ + 3-oxodecanoyl-acp. EC 1.1.1.100, 2.3.1.85, 2.3.1.86
6. (3R)-3-Hydroxydodecanoyl-[acyl-carrier-protein]:NADP+ oxidoreductase (rxn05340): NADP + D-3-Hydroxydodecanoyl-[acp] <=> NADPH + 3-oxododecanoyl-acp. EC 1.1.1.100, 2.3.1.85, 2.3.1.86
7. (3R)-3-Hydroxytetradecanoyl-[acyl-carrier-protein]:NADP+ oxidoreductase (rxn05342): NADP + HMA <=> NADPH + 3-oxotetradecanoyl-acp. EC 1.1.1.100, 2.3.1.85, 2.3.1.86
8. Octanoyl-[acyl-carrier protein]:malonyl-CoA C-acyltransferase(decarboxylating, oxoacyl- and enoyl-reducing and thioester-hydrolysing) (rxn05352): NADP + Octanoyl-ACP <=> NADPH + H+ + (2E)-Octenoyl-[acp]. EC 1.3.1.10, 1.3.1.39, 2.3.1.85
9. Dodecanoyl-[acyl-carrier protein]: malonyl-CoA C-acyltransferase(decarboxylating, oxoacyl- and enoyl-reducing and thioester-hydrolysing) (rxn05355): NADP + Dodecanoyl-ACP <=> NADPH + 2 H+ + (2E)-Dodecenoyl-[acp]. EC 1.3.1.10, 1.3.1.39, 2.3.1.85, 2.3.1.86
10. Hexanoyl-[acyl-carrier protein]:oxoacyl- and enoyl-reducing and thioester-hydrolysing) (rxn05357): NADP + Hexanoyl-ACP <=> NADPH + H+ + (2E)-Hexenoyl-[acp]. EC 1.3.1.10, 1.3.1.39, 2.3.1.85
11. Dodecanoyl-[acyl-carrier-protein] hydrolase (rxn06556): H2O + Dodecanoyl-ACP <=> H+ + ddca + ACP. EC 3.1.2.14, 3.1.2.21
12. (3R)-3-hydroxyoctanoyl-[acyl-carrier protein] hydro-lyase (oct-2-enoyl-[acyl-carrier protein]-forming) (rxn18936): 3-Hydroxy-octanoyl-ACPs <=> H2O + (2E)-Octenoyl-[acp]. EC 4.2.1.59
13. (3R)-3-hydroxypalmitoyl-[acyl-carrier-protein] hydro-lyase (hexadec-2-enoyl-[acyl-carrier protein]-forming) (rxn18937): R-3-Hydroxypalmitoyl-ACPs <=> H2O + H+ + (2E)-Hexadecenoyl-[acp]. EC 4.2.1.61
14. trans hexadecenoyl-[acp] reductase (NADPH, B-specific) (rxn08393): NADPH + H+ + (2E)-Hexadecenoyl-[acp] <=> NADP + Palmitoyl-ACP. EC 1.3.1.10, 1.3.1.39
15. RXN-9549.c (rxn08436): H2O + Palmitoyl-ACP <=> Palmitate + ACP. EC 3.1.2.14
16. beta-hydroxydecanoyl thioester dehydrase (rxn19686): (R)-3-Hydroxydecanoyl-[acyl-carrier protein] <=> H2O + Trans-D2-decenoyl-ACPs. EC 4.2.1.60
17. acetoacetyl-[acyl-carrier protein] reductase (rxn25637): NADPH + H+ + Acetoacetyl-ACP <=> NADP + Beta-3-hydroxybutyryl-ACPs. EC 1.1.1.100
18. beta-hydroxybutyryl acyl carrier protein dehydrase (rxn18935): Beta-3-hydroxybutyryl-ACPs <=> H2O + Crotonyl-ACPs. EC 4.2.1.58
19. Crotonyl-[acyl-carrier protein] reductase (NADP) (rxn25638): NADPH + H+ + Crotonyl-ACPs <=> NADP + Butyryl-ACP. EC 1.3.1.39
20. 3-oxo-hexanoyl-[acyl-carrier protein] synthase (rxn25737): H+ + Malonyl-CoA + Butyryl-ACP <=> CoA + CO2 + 3-Oxohexanoyl-[acp]. EC 2.3.1.41
21. 3-oxo-octanoyl-[acyl-carrier protein] reductase (rxn25641): NADP + 3-Hydroxy-octanoyl-ACPs <=> NADPH + H+ + 3-oxooctanoyl-acp. EC 1.1.1.100
22. trans-delta2-decenoyl-[acp]reductase (NADPH, B-specific) (rxn25643): NADP + Decanoyl-ACP <=> NADPH + H+ + Trans-D2-decenoyl-ACPs. EC 1.3.1.39
23. trans tetradec-2-enoyl-[acyl-carrier-protein] reductase (NADPH, B-specific) (rxn25646): NADP + Myristoyl-ACPs <=> NADPH + 2 H+ + (2E)-Tetradecenoyl-[acp]. EC 1.3.1.10, 1.3.1.39
24. 3-oxo-palmitoyl-[acyl-carrier protein] reductase (rxn25649): NADP + R-3-Hydroxypalmitoyl-ACPs <=> NADPH + H+ + 3-oxohexadecanoyl-acp. EC 1.1.1.100
25. 3-oxo-octanoyl-[acyl-carrier protein] synthase (rxn25738): 2 H+ + Malonyl-CoA + Hexanoyl-ACP <=> CoA + CO2 + 3-oxooctanoyl-acp. EC 2.3.1.41
26. 3-oxo-decanoyl-[acyl-carrier protein] synthase (rxn25739): H+ + Malonyl-CoA + Octanoyl-ACP <=> CoA + CO2 + 3-oxodecanoyl-acp. EC 2.3.1.41
27. 3-oxo-dodecanoyl-[acyl-carrier protein] synthase (rxn25740): H+ + Malonyl-CoA + Decanoyl-ACP <=> CoA + CO2 + 3-oxododecanoyl-acp. EC 2.3.1.41
28. 3-oxo-meristoyl-[acyl-carrier protein] synthase (rxn25741): H+ + Malonyl-CoA + Dodecanoyl-ACP <=> CoA + CO2 + 3-oxotetradecanoyl-acp. EC 2.3.1.41
29. 3-oxo-palmitoyl-[acyl-carrier protein] synthase (rxn25742): H+ + Malonyl-CoA + Myristoyl-ACPs <=> CoA + CO2 + 3-oxohexadecanoyl-acp. EC 2.3.1.41
30. Palmitoyl-CoA hydrolase (rxn00943): H2O + Palmitoyl-CoA => CoA + H+ + Palmitate. EC 3.1.2.2, 3.1.2.22; dG'0 -6.7 +/- 1.5 kcal/mol (dGPredictor)
31. unnamed reaction (rxn41020): CoA + H+ + Palmitoyl-ACP <=> Palmitoyl-CoA + ACP

Classes: Palmitate Biosynthesis; Fatty Acid Biosynthesis; Fatty Acid and Lipid Biosynthesis